Caption: Synthesis Pathway of Compounds 1 and 2
Paper: Newly Synthesized Pyrazolinone Chalcones as Anticancer Agents via Inhibiting the PI3K/Akt/ERK1/2 Signaling Pathway. Ahmed A. Noser, et al. ACS Omega. 2022 Jul 26;7(29):25265-25277. PMC9330109, S1
Pathway figure: Synthesis Pathway of Compounds 1 and 2
